MNXR177783: RXN1F-16.c

Reaction: indole carboxyl thiazole (MNXM11864) + 2 H(+) (MNXM1) + NADPH (MNXM738702) = dihydrocamalexic acid (MNXM163356) + NADP(+) (MNXM5)
Mass and charge balanced.

The same reaction in each source database:
- ModelSEED rxn26508 (RXN1F-16.c): NADP + 2-(indole-3-yl)-4,5-dihydro-1,3-thiazole-4-carboxylic acid = NADPH + H+ + indole carboxyl thiazole
